A biotransformation pathway from the EAWAG-BBD package
Ethylbenzene is one of the most water soluble aromatic hydrocarbons. Under aerobic conditions ethylbenzene degradation involves oxygenase reactions. Anaerobic ethylbenzene mineralization under denitrifying conditions was demonstrated for pure bacterial cultures ([http://www.ncbi.nlm.nih.gov/pubmed/7710331|Rabus and Widdel 1995], [http://www.ncbi.nlm.nih.gov/pubmed/8824622|Ball et al., 1996], and [http://www.ncbi.nlm.nih.gov/pubmed/15687214|Kuehner et al., 2005]). Anaerobic degradation of ethylbenzene is initiated by a dehydrogenation of ethylbenzene to 1-phenyl ethanol, and subsequent conversion to benzoate (or benzoyl-CoA). Benzoate (or benzoyl-CoA) is a central intermediate in anaerobic degradation of a variety of aromatic hydrocarbons. The pathway for anaerobic ethylbenzene oxidation to benzoate is based on [http://www.ncbi.nlm.nih.gov/pubmed/15687214|Kuehner et al., 2005]. The source of metabolic energy for acetophenone carboxylation is hydrolysis of ATP ([http://www.ncbi.nlm.nih.gov/pubmed/20047908|Jobst et al., 2010]).

Pathway: Ethylbenzene (anaerobic) (enviPath, EAWAG-BBD).